Reaction: Pail4p hs 18 2 18 2 + ATP = Pail34p hs 18 2 18 2 + ADP
Not balanced or not checked.
Compounds:
- Pail4p hs 18 2 18 2 (MNXM147574; biggM:pail4p_hs_18_2_18_2)
- ATP (MNXM3; chebi:30616), C10H12N5O13P3, charge -4, SMILES NC1=NC=NC2=C1N=CN2[C@@H]1O[C@H](COP(=O)([O-])OP(=O)([O-])OP(=O)([O-])[O-])[C@@H](O)[C@H]1O
- Pail34p hs 18 2 18 2 (MNXM148405; biggM:pail34p_hs_18_2_18_2)
- ADP (MNXM40333; chebi:456216), C10H12N5O10P2, charge -3, SMILES NC1=NC=NC2=C1N=CN2[C@@H]1O[C@H](COP(=O)([O-])OP(=O)([O-])[O-])[C@@H](O)[C@H]1O

The same reaction in each source database:
- BiGG: ADP C10H12N5O10P2 + H+ + Pail34p hs 18 2 18 2[c] = ATP C10H12N5O13P3 + Pail4p hs 18 2 18 2[c]

Names: PI4P3K 18 2 18 2

Source identifiers: BiGG PI4P3K_18_2_18_2
MetaNetX MNXR102759
